MNXR182578: dihydroorotate dehydrogenase

Reaction: ubiquinol-2 + orotate = ubiquinone-6 + (S)-dihydroorotate
Not balanced or not checked.
Compounds:
- ubiquinol-2 (MNXM13204; chebi:167578), C19H28O4, charge 0, SMILES COC1=C(O)C(C)=C(C/C=C(\C)CCC=C(C)C)C(O)=C1OC
- orotate (MNXM235; chebi:30839), C5H3N2O4, charge -1, SMILES O=C1C=C(C(=O)[O-])NC(=O)N1
- ubiquinone-6 (MNXM1371361; chebi:52971), C39H58O4, charge 0, SMILES COC1=C(OC)C(=O)C(C/C=C(\C)CC/C=C(\C)CC/C=C(\C)CC/C=C(\C)CC/C=C(\C)CCC=C(C)C)=C(C)C1=O
- (S)-dihydroorotate (MNXM252; chebi:30864), C5H5N2O4, charge -1, SMILES O=C1C[C@@H](C(=O)[O-])NC(=O)N1
EC numbers: 1.3.5.2 (dihydroorotate dehydrogenase (quinone))

The same reaction in each source database:
- ModelSEED rxn38874 (dihydroorotate dehydrogenase; DIHYDROOROTATE-DEHYDROGENASE-RXN.w.chlamyexp.UBIQUINOL-30_UBIQUINONE-6): S-Dihydroorotate + Ubiquinone-6 = Orotate + QH2
